Relations between molecules in a Homo sapiens pathway from HumanCyc.
Pathway Commons derived these pairs by rule from the database's reactions. Any PMIDs belong to those reactions, and may not test the pair.

- Each of L-homoarginine(1+), manganese(2+), L-lysinium(1+), (N(omega)-L-arginino)succinate(1-), D-octopine dizwitterion, L-canavanine(1+) affects ARG1 [PMID 2241902, 2515788].
- magnesium(2+) affects ASS1 [PMID 518841, 6605113, 6766737]; CPS1 [PMID 6249820, 7248316].
- zinc(2+) affects OTC [PMID 893420, 3782067, 9065786, 18174896, 19453276].
- Each of mercaptoethanol, L-1,4-dithiothreitol affects OTC [PMID 893420, 3782067, 9065786].
- N-acetyl-L-glutamate(2-) affects CPS1 [PMID 6249820, 7248316].
- L-ornithinium(1+) affects ARG1 [PMID 2241902, 2515788, 11370664].
- L-2-aminopentanoic acid zwitterion affects OTC [PMID 893420, 3782067].
- ARG1 catalyses a step that precedes the step catalysed by OTC [PMID 893420, 2241902, 2515788, 3782067].
- ARG2 catalyses a step that precedes the step catalysed by OTC [PMID 893420, 3782067, 6372096, 8898077, 9144563, 9686347 and 5 more].
- ASL catalyses a step that precedes the step catalysed by ARG1 [PMID 1008818, 2241902, 2263616, 2515788, 3463959, 6784763 and 5 more]; ARG2 [PMID 6784763, 11370664, 16128822].
- ASS1 catalyses a step that precedes the step catalysed by ASL [PMID 518841, 2263616, 6766737, 6784763, 9256435, 17496144 and 3 more].
- CPS1 catalyses a step that precedes the step catalysed by OTC [PMID 893420, 3782067, 6249820, 6372096, 7248316, 10347186 and 3 more].
- OTC catalyses a step that precedes the step catalysed by ASS1 [PMID 518841, 893420, 3782067, 6766737].
- Each of hydrogencarbonate, ammonium is consumed under control of CPS1 [PMID 6249820, 7248316, 10347186, 12853138].
- Each of L-aspartate(1-), L-citrulline zwitterion is consumed under control of ASS1 [PMID 518841, 6766737, 17496144, 18263583, 18323623, 19006241].
- L-argininium(1+) is consumed under control of ARG1 [PMID 1008818, 2241902, 2515788, 7649538, 16141327]; ARG2 [PMID 8898077, 9144563, 9686347, 11370664, 12859189, 16128822].
- L-ornithinium(1+) is consumed under control of OTC [PMID 893420, 3782067, 6372096, 11237854].
- (N(omega)-L-arginino)succinate(1-) is consumed under control of ASL [PMID 2263616, 3463959, 6784763, 9256435, 11747432, 12408190].
- carbamoyl phosphate(2-) is consumed under control of OTC [PMID 893420, 3782067, 6372096, 11237854, 12538786].
- hydrogencarbonate is used to produce carbamoyl phosphate(2-) [PMID 4684686, 6249820, 8619816, 10347186, 12853138].
- ammonium is used to produce carbamoyl phosphate(2-) [PMID 175068, 2893372, 3886433, 4347313, 6249820, 7248316 and 3 more].
- fumarate(2-) is used to produce (N(omega)-L-arginino)succinate(1-) [PMID 3463959, 11747432, 12408190].
- L-aspartate(1-) is used to produce adenosine 5'-monophosphate(2-) [PMID 518841, 2564390, 8449960, 15779907, 17384640, 17496144 and 3 more]; (N(omega)-L-arginino)succinate(1-) [PMID 518841, 17496144, 18263583, 18323623, 19006241].
- L-argininium(1+) is used to produce urea [PMID 1008818, 7649538, 8898077, 9144563, 9686347, 12859189 and 1 more]; L-ornithinium(1+) [PMID 7649538, 8898077, 9148748, 9218780, 9686347, 11555793 and 2 more]; (N(omega)-L-arginino)succinate(1-) [PMID 3463959, 11747432, 12408190].
- Each of L-ornithinium(1+), carbamoyl phosphate(2-) is used to produce L-citrulline zwitterion [PMID 6372096, 11237854].
- (N(omega)-L-arginino)succinate(1-) is used to produce L-argininium(1+), fumarate(2-) [PMID 2263616, 3463959, 9256435, 11747432, 12408190].
- L-citrulline zwitterion is used to produce (N(omega)-L-arginino)succinate(1-), adenosine 5'-monophosphate(2-) [PMID 518841, 17496144, 18263583, 18323623, 19006241].
- ARG1 controls production of urea [PMID 1008818, 2241902, 2515788, 7649538, 16141327]; L-ornithinium(1+) [PMID 2241902, 2515788, 7649538, 16141327].
- ARG2 controls production of urea [PMID 8898077, 9144563, 9686347, 11370664, 12859189, 16128822 and 1 more]; L-ornithinium(1+) [PMID 8898077, 9686347, 11370664, 12859189, 16128822].
- ASL controls production of L-argininium(1+), fumarate(2-) [PMID 2263616, 3463959, 6784763, 9256435, 11747432, 12408190].
- ASS1 controls production of (N(omega)-L-arginino)succinate(1-), adenosine 5'-monophosphate(2-) [PMID 518841, 6766737, 17496144, 18263583, 18323623, 19006241].
- CPS1 controls production of carbamoyl phosphate(2-) [PMID 6249820, 7248316, 10347186, 12853138].
- OTC controls production of L-citrulline zwitterion [PMID 893420, 3782067, 6372096, 11237854].
- hydrogencarbonate reacts with ammonium [PMID 6249820, 10347186, 12853138].
- fumarate(2-) reacts with L-argininium(1+) [PMID 3463959, 11747432, 12408190].
- L-aspartate(1-) reacts with L-citrulline zwitterion [PMID 518841, 17496144, 18263583, 18323623, 19006241].
- L-ornithinium(1+) reacts with carbamoyl phosphate(2-) [PMID 6372096, 11237854].

Genes (6): ARG1, ARG2, ASL, ASS1, CPS1, OTC
Small molecules (22): (N(omega)-L-arginino)succinate(1-); D-octopine dizwitterion; L-1,4-dithiothreitol; L-2-aminopentanoic acid zwitterion; L-argininium(1+); L-aspartate(1-); L-canavanine(1+); L-citrulline zwitterion; L-homoarginine(1+); L-lysinium(1+); L-ornithinium(1+); N-acetyl-L-glutamate(2-); adenosine 5'-monophosphate(2-); ammonium; carbamoyl phosphate(2-); fumarate(2-); hydrogencarbonate; magnesium(2+); manganese(2+); mercaptoethanol; urea; zinc(2+)

Pathway: urea cycle